MNXR130267: butyrate--acetoacetate CoA-transferase

Reaction: acetoacetyl-CoA + acrylate = acryloyl-CoA + acetoacetate
Mass and charge balanced.
Compounds:
- acetoacetyl-CoA (MNXM1103802; chebi:57286), C25H36N7O18P3S, charge -4, SMILES CC(=O)CC(=O)SCCNC(=O)CCNC(=O)[C@H](O)C(C)(C)COP(=O)([O-])OP(=O)([O-])OC[C@H]1O[C@@H](N2C=NC3=C2N=CN=C3N)[C@H](O)[C@@H]1OP(=O)([O-])[O-]
- acrylate (MNXM728199; chebi:37080), C3H3O2, charge -1, SMILES C=CC(=O)[O-]
- acryloyl-CoA (MNXM1364005; chebi:57367), C24H34N7O17P3S, charge -4, SMILES C=CC(=O)SCCNC(=O)CCNC(=O)[C@H](O)C(C)(C)COP(=O)([O-])OP(=O)([O-])OC[C@H]1O[C@@H](N2C=NC3=C2N=CN=C3N)[C@H](O)[C@@H]1OP(=O)([O-])[O-]
- acetoacetate (MNXM729595; chebi:13705), C4H5O3, charge -1, SMILES CC(=O)CC(=O)[O-]
EC numbers: 2.8.3.9 (butyrate--acetoacetate CoA-transferase)

The same reaction in each source database:
- SABIO-RK 11116: Acetoacetyl-CoA + Acrylate = Acetoacetate + Acryloyl-CoA
